Putative hetero-Diels-Alderase asR5 (gene ASR5, UniProt A0A2U8U2M1, HMDBP12637); also called Xenovulene A biosynthesis cluster protein R5

Organism: Sarocladium sp. 'schorii'
EC: 5.5.-.-
Specific function: Putative hetero-Diels-Alderase; part of the gene cluster that mediates the biosynthesis of xenovulene A, an unusual meroterpenoid that has potent inhibitory effects on the human gamma-aminobutyrate A (GABAA) benzodiazepine receptor (PubMed:29773797). The first step of xenovulene A biosynthesis is the biosynthesis of 3-methylorcinaldehyde performed by the non-reducing polyketide synthase aspks1 (PubMed:17912413, PubMed:29773797, PubMed:20552126). The salicylate hydroxylase asL1 then catalyzes the oxidative dearomatization of 3-methylorcinaldehyde to yield a dearomatized hydroxycyclohexadione (PubMed:29773797). The 2-oxoglutarate-dependent dioxygenase asL3 further catalyzes the oxidative ring expansion to provide the first tropolone metabolite (PubMed:29773797). The cytochrome P450 monooxygenase asR2 allows the synthesis of tropolone hemiacetal (PubMed:29773797). In parallel, a previously unrecognised class of terpene cyclase, asR6, produces alpha-humulene from farnesylpyrophosphate (FPP) (PubMed:29773797). The putative Diels-Alderase asR5 probably catalyzes the formation of the tropolone-humulene skeleton by linking humulene and the polyketide moiety (PubMed:29773797). Oxidative-ring contractions catalyzed by asL4 and asL6 then processively remove carbon atoms from the polyketide to yield xenovulene A (PubMed:29773797).

Pathways:
terpenoid biosynthesis

Associated metabolites:
Benzodiazepine; Hemiacetal; Tropolone

Gene Ontology:
Biological process: terpenoid biosynthetic process
Molecular function: isomerase activity

References:
PMID 17912413, PMID 29773797, PMID 9262310, PMID 20552126